Biotransformation rule bt0065: 1-Amino-2-unsubstituted aromatic -> vic-Dihydroxyaromatic + Amine (EAWAG-BBD)

1-Amide-2-unsubstituted aromatic -> vic-Dihydroxyaromatic + Amide
Aerobic Likelihood: Neutral
EAWAG-BBD Reaction(s):
- Acetanilide (CC(=O)Nc1ccccc1) + O2 + H+ + NADH => Catechol (Oc1ccccc1O) + NAD+ + Acetamide; catalysed by acetanilide 1,2-dioxygenase (EC 1.14.12.-); reference: Martin M, Mengs G, Allende JL, Fernandez J, Alonso R, Ferrer E. Appl Environ Microbiol (1999) 65(2): 802-6.
- 2-Aminobenzenesulfonate (Nc1ccccc1S([O-])(=O)=O) + NADH + O2 + H+ => 3-Sulfocatechol (Oc1cccc(c1O)S([O-])(=O)=O) + NAD+ + NH3; catalysed by 2-aminobenzenesulfonate 2,3-dioxygenase (EC 1.14.12.14); reference: Junker F, Field JA, Bangerter F, Ramsteiner K, Kohler HP, Joannou CL, Mason JR, Leisinger T, Cook AM. Biochem J (1994) 300 ( Pt 2): 429-36.
- 4-Aminobenzenesulfonate (Nc1ccc(cc1)S([O-])(=O)=O) + NAD(P)H + H+ + O2 => 4-Sulfocatechol (Oc1ccc(cc1O)S([O-])(=O)=O) + NAD(P)+ + NH3; catalysed by 4-aminobenzenesulfonate 3,4-dioxygenase (deaminating) (EC 1.14.12.-); reference: Blumel S, Contzen M, Lutz M, Stolz A, Knackmuss HJ. Appl Environ Microbiol (1998) 64(6): 2315-7.
- 2-Aminobenzoate (Nc1ccccc1C([O-])=O) + NADPH + H+ + O2 => 2,3-Dihydroxybenzoate (Oc1cccc(C([O-])=O)c1O) + NADP+ + NH3; catalysed by anthranilate 3-monooxygenase (EC 1.14.13.35); reference: Kamath AV, Vaidyanathan CS. Appl Environ Microbiol (1990) 56(1): 275-80.
- 4-Aminobenzoate (Nc1ccc(cc1)C([O-])=O) + NAD(P)H + H+ + O2 => 3,4-Dihydroxybenzoate (Oc1ccc(cc1O)C([O-])=O) + NAD(P)+ + NH3; catalysed by 4-aminobenzoate 3,4-dioxygenase (deaminating) (EC 1.14.12.-); reference: Blumel S, Contzen M, Lutz M, Stolz A, Knackmuss HJ. Appl Environ Microbiol (1998) 64(6): 2315-7.
- Aniline (Nc1ccccc1) + O2 + 2H+ + NADH => Catechol (Oc1ccccc1O) + NAD+ + NH4+; catalysed by aniline dioxygenase (EC 1.14.12.-); via [1-Amino-2-hydro-cis-1,2-dihydroxybenzene]; reference: Liu Z, Yang H, Huang Z, Zhou P, Liu SJ. Appl Microbiol Biotechnol (2002) 58(5): 679-82.
- 2-Chloro-N-isopropylacetanilide (CC(C)N(C(=O)CCl)c1ccccc1) + O2 + H+ + NADH => 2-Chloro-N-isopropylacetamide (CC(C)NC(=O)CCl) + Catechol (Oc1ccccc1O) + NAD+; catalysed by 2-chloro-N-isopropylacetanilide 1,2-dioxygenase (EC 1.14.12.-); reference: Villarreal DT, Turco RF, Konopka A. Appl Environ Microbiol (1991) 57(8): 2135-40.
- 4-Chloroaniline (Nc1ccc(Cl)cc1) + O2 + 2H+ + NADH => 4-Chlorocatechol (Oc1ccc(Cl)cc1O) + NAD+ + NH4+; catalysed by aniline dioxygenase (EC 1.14.12.-); reference: Zeyer J, Wasserfallen A, Timmis KN. Appl Environ Microbiol (1985) 50(2): 447-53.
- N-Isopropylaniline (CC(C)Nc1ccccc1) + O2 + H+ + NADH => Catechol (Oc1ccccc1O) + NAD+ + Isopropylamine; catalysed by N-isopropylaniline 1,2-dixoxygenase (EC 1.14.12.-); reference: Martin M, Mengs G, Allende JL, Fernandez J, Alonso R, Ferrer E. Appl Environ Microbiol (1999) 65(2): 802-6.
Comments:
Also handles fused rings. All fused aromatic ring products with hydroxyl at 2,3 position are excluded.
Similarities:
bt0005: vic-unsubstituted Aromatic --> vic-Dihydroxyaromatic
bt0255: vic-Dihydrodihydroxyaromatic --> vic-Dihydroxyaromatic
bt0374: polynuclear Aromatic system --> 1,2-dioxygenation and cleavage at connecting atom
Enzymes whose known reactions match this rule in silico (enviLink):  (EC 1.14.-.-);  (EC 1.14.12.-); 2-aminobenzenesulfonate 2,3-dioxygenase (EC 1.14.12.14); anthranilate 3-monooxygenase (deaminating) (EC 1.14.13.35).